# ERBB2 (erb-b2 receptor tyrosine kinase 2)

Organism: Homo sapiens
Source: DEPOD

Protein substrates and sites (1):
- PTPN11 (protein tyrosine phosphatase non-receptor type 11): Tyr-1023 VDAEEyLVPQQ (in vitro); PMID 19261604
